# AT1G47578, putative lipoyltransferase-like protein (Arabidopsis thaliana)

Lipid-related gene in the LIPID MAPS Proteome Database (LMP011207). Gene ID 10723096. UniProt P0C7R2.

Alternate names: putative lipoyltransferase-like protein
EC Number: 2.3.1.-
Catalytic Activity: Octanoyl-[acyl-carrier-protein] + protein = protein N(6)-(octanoyl)lysine + [acyl-carrier-protein].
Function: Catalyzes the transfer of endogenously produced octanoic acid from octanoyl-acyl-carrier-protein onto the lipoyl domains of lipoate-dependent enzymes. Lipoyl-ACP can also act as a substrate although octanoyl-ACP is likely to be the physiological substrate (By similarity). {ECO:0000250}.
Pathway: Protein modification; protein lipoylation via endogenous pathway; protein N(6)-(lipoyl)lysine from octanoyl-[acyl-carrier- protein]: step 1/2.
Similarity: Belongs to the LipB family. {ECO:0000305}.
Similarity: Contains 1 BPL/LPL catalytic domain. {ECO:0000255 PROSITE-ProRule:PRU01067}.
Subcellular Location: Plastid, chloroplast {ECO:0000305}.
KEGG pathways: Lipoic acid metabolism; Metabolic pathways
BioCyc pathways: lipoate biosynthesis and incorporation I
GO function: octanoyltransferase activity (IEA)
GO process: cellular protein modification process (IEA); lipoate biosynthetic process (IEA)
GO component: chloroplast (IEA)
Domains: Biotin/lipoate A/B protein ligase; Octanoyltransferase; Octanoyltransferase, conserved site